LIM domain containing
Organism: Homo sapiens
Source: HGNC, mainclass

Members (53):
ABLIM1, ABLIM2, ABLIM3, CRIP1, CRIP2, CRIP3, CSRP1, CSRP2, CSRP3, FBLIM1, FHL1, FHL2, FHL3, FHL5, LASP1, LDB3, LIMA1, LIMCH1, LIMD2, LIMK1, LIMK2, LIMS1, LIMS3, LMCD1, LMO1, LMO2, LMO3, LMO4, LMO7, LPXN, MICAL1, MICAL2, MICAL3, MICALL1, MICALL2, NEBL, NRAP, PDLIM1, PDLIM2, PDLIM3, PDLIM4, PDLIM5, PDLIM7, PRICKLE1, PRICKLE2, PRICKLE3, PRICKLE4, PXN, SCEL, TES
TGFB1I1, XIRP2, ZNF185